D-arabinose degradation II in Zea mays
Subsystem of Published model iRS1563, a genome-scale metabolic model of Zea mays. It holds 1 reaction and 1 gene.
The model file names no subsystems; reactions are grouped by the subsystem or pathway that their identifiers have in BiGG, VMH, KEGG or MetaCyc, so a group may be only a fragment of its pathway.

- D-Ribulose => D-Arabinose in the cytoplasm. D-arabinose aldose-ketose-isomerase, encoded by NP_001147087.